Riboflavin metabolism

ModelSEED model template for human. Each reaction is followed by the functional roles that bring it into a model.

3 H2O + GTP => PPi + Formate + 2 H+ + 2,5-Diamino-6-(5'-phosphoribosylamino)-4-pyrimidineone (rxn00300; conditional)
  requires: GTP cyclohydrolase II (EC 3.5.4.25)
H2O + H+ + 2,5-Diamino-6-(5'-phosphoribosylamino)-4-pyrimidineone => NH3 + 5-Amino-6--5-phosphoribosylaminouracil (rxn02475; conditional)
  requires: (Diaminohydroxyphosphoribosylaminopyrimidine deaminase (EC 3.5.4.26) AND 5-amino-6-(5-phosphoribosylamino)uracil reductase (EC 1.1.1.193)) OR 2,5-diamino-6-ribitylamino-pyrimidinone 5-phosphate deaminase, fungal (EC 3.5.4.-) OR Pyrimidine deaminase archaeal predicted (EC 3.5.4.26)
NADP + 5-Amino-6--5-phosphoribitylaminouracil <=> NADPH + H+ + 5-Amino-6--5-phosphoribosylaminouracil (rxn02474; conditional)
  requires: 5-amino-6-(5-phosphoribosylamino)uracil reductase (EC 1.1.1.193)
O2 + 2 Quinol <=> 2 H2O + 2 Chinone (rxn01699; conditional)
  requires: monophenol monooxygenase (EC 1.14.18.1)
NADH + FMN + H+ => NAD + FMNH2 (rxn03974; conditional)
  requires: FMN reductase (EC 1.5.1.29)
ATP + FMN + H+ => PPi + FAD (rxn00122; conditional)
  requires: Riboflavin kinase (EC 2.7.1.26) AND FMN adenylyltransferase (EC 2.7.7.2)
H2O + FAD <=> AMP + FMN + 2 H+ (rxn00121; conditional)
H2O + FMN <=> Phosphate + Riboflavin (rxn00391; conditional)
ATP + Riboflavin <=> ADP + FMN + H+ (rxn00392; conditional)
  requires: Riboflavin kinase (EC 2.7.1.26) AND FMN adenylyltransferase (EC 2.7.7.2)
NADPH + FMN + H+ => NADP + FMNH2 (rxn03975; conditional)
CTP + Riboflavin <=> FMN + H+ + CDP (rxn14039; conditional)
H2O + 5-Amino-6--5-phosphoribitylaminouracil => Phosphate + 4--1-D-Ribitylamino-5-aminouracil (rxn05039; conditional)
4--1-D-Ribitylamino-5-aminouracil + 3-4-dihydroxy-2-butanone4-phosphate <=> 2 H2O + Phosphate + 6-7-Dimethyl-8--1-D-ribityllumazine (rxn03080; conditional)
  requires: 6,7-dimethyl-8-ribityllumazine synthase (EC 2.5.1.78)
2 6-7-Dimethyl-8--1-D-ribityllumazine => Riboflavin + 4--1-D-Ribitylamino-5-aminouracil (rxn00048; conditional)
  requires: Riboflavin synthase eubacterial/eukaryotic (EC 2.5.1.9) OR Riboflavin synthase archaeal (EC 2.5.1.9)
H2O + Riboflavin <=> H+ + Ribitol + Lumichrome (rxn01271; conditional)
D-Ribulose5-phosphate => Formate + H+ + 3-4-dihydroxy-2-butanone4-phosphate (rxn05040; conditional)
  requires: 3,4-dihydroxy-2-butanone 4-phosphate synthase (EC 4.1.99.12) AND GTP cyclohydrolase II (EC 3.5.4.25)
3 H2O + GTP <=> 2 Phosphate + 2 H+ + 2-Amino-5-formylamino-6-(5-phosphoribosylamino)pyrimidin-4(3H)-one (rxn05058; conditional)
H2O + 2-Amino-5-formylamino-6-(5-phosphoribosylamino)pyrimidin-4(3H)-one <=> Formate + H+ + 2,5-Diamino-6-(5'-phosphoribosylamino)-4-pyrimidineone (rxn16215; gapfilling)
O2 + FMNH2 => H2O + D-Erythrose4-phosphate + Dimethylbenzimidazole (rxn15951; gapfilling)
NADPH + FAD + H+ <=> NADP + FADH2 (rxn08459; conditional)